EC 3.4.22.16: cathepsin H (BRENDA) (part 3 of 3)
Reaction: Hydrolysis of proteins, acting as an aminopeptidase (notably, cleaving Arg-/- bonds) as well as an endopeptidase

Lu, W.D.; Funkelstein, L.; Toneff, T.; Reinheckel, T.; Peters, C.; Hook, V. Cathepsin H functions as an aminopeptidase in secretory vesicles for production of enkephalin and galanin peptide neurotransmitters (2012), J. Neurochem., 122, 512-522.
Organisms: Bos taurus, Mus musculus
Substrates and products: L-Arg-7-amido-4-methylcoumarin + H2O -> L-Arg + 7-amino-4-methylcoumarin (best substrate) [Mus musculus, Bos taurus]; L-Lys-7-amido-4-methylcoumarin + H2O -> L-Lys + 7-amino-4-methylcoumarin (best substrate) [Mus musculus, Bos taurus]; Lys-Arg-(Met)enkephalin + H2O -> Lys-Arg + (Met)enkephalin [Mus musculus, Bos taurus]; Lys-Lys-(Met)enkephalin + H2O -> Lys-Lys + (Met)enkephalin [Mus musculus, Bos taurus]
Inhibitors (-): amastatin, arphamenine A, and bestatin have no effect on cathepsin H [Bos taurus, Mus musculus]
Function: malfunction (knockout of the cathepsin H gene results in 50% reduction of (Met)enkephalin in mouse brain. Cathepsin H deficient mice also show a substantial 80% decrease in galanin peptide neurotransmitter levels in brain) [Mus musculus]; physiological function (cathepsin H plays a role in enkephalin and galanin peptide neurotransmitter production) [Mus musculus, Bos taurus]
Localisation: secretory vesicle [Mus musculus, Bos taurus]
Source tissue: adrenal medulla [Bos taurus]; brain [Mus musculus]; chromaffin cell [Bos taurus]
Subunits: x * 28000, SDS-PAGE [Mus musculus, Bos taurus]
Molecular weight: 28000 Da (x * 28000, SDS-PAGE) [Mus musculus, Bos taurus]

Raghav, N.; Singh, M. SAR studies of differently functionalized chalcones based hydrazones and their cyclized derivatives as inhibitors of mammalian cathepsin B and cathepsin H (2014), Bioorg. Med. Chem., 22, 4233-4245.
Organisms: Capra hircus
Substrates and products: L-Leu-2-naphthylamide + H2O -> L-Leu + 2-naphthylamine
Inhibitors (-): 1,3,5-triphenyl pyrazole; 1,3,5-triphenyl-2-pyrazoline; 3,5-diphenyl-2-pyrazoline; 4-bromochalcone phenyl hydrazone; 4-chlorochalcone phenyl hydrazone; 4-methoxychalcone phenyl hydrazone; 4-methylchalcone phenyl hydrazone; 4-nitrochalcone phenyl hydrazone; 5-(4-bromophenyl)-1,3-diphenyl pyrazole; 5-(4-bromophenyl)-1,3-diphenyl-2-pyrazoline; 5-(4-bromophenyl)-3-phenyl-2-pyrazoline; 5-(4-chlorophenyl)-1,3-diphenyl pyrazole; 5-(4-chlorophenyl)-1,3-diphenyl-2-pyrazoline; 5-(4-chlorophenyl)-3-phenyl-2-pyrazoline; 5-(4-methoxyphenyl)-1,3-diphenyl pyrazole; 5-(4-methoxyphenyl)-1,3-diphenyl-2-pyrazoline; 5-(4-methoxyphenyl)-3-phenyl-2-pyrazoline; 5-(4-methylphenyl)-1,3-diphenyl pyrazole; 5-(4-methylphenyl)-1,3-diphenyl-2-pyrazoline; 5-(4-methylphenyl)-3-phenyl-2-pyrazoline; 5-(4-nitrophenyl)-1,3-diphenyl pyrazole; 5-(4-nitrophenyl)-1,3-diphenyl-2-pyrazoline; 5-(4-nitrophenyl)-3-phenyl-2-pyrazoline; chalcone phenyl hydrazone; N-acetyl-3,5-diphenyl pyrazolines; N-acetyl-5-(4-bromophenyl)-3-phenyl-2-pyrazoline; N-acetyl-5-(4-chlorophenyl)-3-phenyl-2-pyrazoline; N-acetyl-5-(4-methoxyphenyl)-3-phenyl-2-pyrazoline; N-acetyl-5-(4-methylphenyl)-3-phenyl-2-pyrazoline; N-acetyl-5-(4-nitrophenyl)-3-phenyl-2-pyrazoline
Ki: 0.0011 mM for 4-chlorochalcone phenyl hydrazone (pH 7, 37°C); 0.001174 mM for 5-(4-chlorophenyl)-1,3-diphenyl-2-pyrazoline (pH 7, 37°C); 0.001568 mM for 5-(4-chlorophenyl)-3-phenyl-2-pyrazoline (pH 7, 37°C); 0.001695 mM for 4-methoxychalcone phenyl hydrazone (pH 7, 37°C); 0.001905 mM for 4-nitrochalcone phenyl hydrazone (pH 7, 37°C); 0.002119 mM for 5-(4-methoxyphenyl)-1,3-diphenyl-2-pyrazoline (pH 7, 37°C); 0.002346 mM for 5-(4-chlorophenyl)-1,3-diphenyl pyrazole (pH 7, 37°C); 0.00257 mM for 5-(4-nitrophenyl)-1,3-diphenyl pyrazole (pH 7, 37°C); 0.0026 mM for 4-bromochalcone phenyl hydrazone (pH 7, 37°C); 0.0029 mM for 4-methylchalcone phenyl hydrazone (pH 7, 37°C); 0.002907 mM for 5-(4-bromophenyl)-1,3-diphenyl-2-pyrazoline (pH 7, 37°C); 0.003158 mM for 5-(4-nitrophenyl)-1,3-diphenyl-2-pyrazoline (pH 7, 37°C); 0.0033 mM for 5-(4-methoxyphenyl)-1,3-diphenyl pyrazole (pH 7, 37°C); 0.0033 mM for 5-(4-nitrophenyl)-3-phenyl-2-pyrazoline (pH 7, 37°C); 0.0038 mM for 5-(4-bromophenyl)-1,3-diphenyl pyrazole (pH 7, 37°C); 0.004184 mM for 5-(4-methylphenyl)-1,3-diphenyl-2-pyrazoline (pH 7, 37°C); 0.0048 mM for chalcone phenyl hydrazone (pH 7, 37°C); 0.00537 mM for 5-(4-bromophenyl)-3-phenyl-2-pyrazoline (pH 7, 37°C); 0.005388 mM for 1,3,5-triphenyl-2-pyrazoline (pH 7, 37°C); 0.006024 mM for 3,5-diphenyl-2-pyrazoline (pH 7, 37°C); 0.007396 mM for 5-(4-methylphenyl)-1,3-diphenyl pyrazole (pH 7, 37°C); 0.0082 mM for 5-(4-methylphenyl)-3-phenyl-2-pyrazoline (pH 7, 37°C); 0.0098 mM for 5-(4-methoxyphenyl)-3-phenyl-2-pyrazoline (pH 7, 37°C); 0.01 mM for N-acetyl-5-(4-chlorophenyl)-3-phenyl-2-pyrazoline (pH 7, 37°C); 0.01266 mM for N-acetyl-5-(4-bromophenyl)-3-phenyl-2-pyrazoline (pH 7, 37°C); 0.01767 mM for N-acetyl-3,5-diphenyl pyrazolines (pH 7, 37°C); 0.01859 mM for 1,3,5-triphenyl pyrazole (pH 7, 37°C); 0.02432 mM for N-acetyl-5-(4-nitrophenyl)-3-phenyl-2-pyrazoline (pH 7, 37°C); 0.03546 mM for N-acetyl-5-(4-methylphenyl)-3-phenyl-2-pyrazoline (pH 7, 37°C); 0.14 mM for N-acetyl-5-(4-methoxyphenyl)-3-phenyl-2-pyrazoline (pH 7, 37°C)
Specific activity: 0.02256 µmol/min/mg (pH 7, 37°C)
Source tissue: liver
pH optimum: 7 (assay at)
Temperature optimum: 37 °C (assay at)
Names used: cathepsin H

Garg, S.; Raghav, N. 2,5-Diaryloxadiazoles and their precursors as novel inhibitors of cathepsins B, H and L (2016), Bioorg. Chem., 67, 64-74 .
Organisms: Capra hircus
Protein: A0A060INS8
Substrates and products: Leu-2-naphthylamide + H2O -> leucine + 2-naphthylamine
Inhibitors (-): 1-[4-(2-methoxyphenyl)piperazin-1-yl]-3-[3-(5-methyl-1,3,4-oxadiazol-2-yl)phenoxy]propan-2-ol; 2,5-diphenyl-1,3,4-oxadiazole (1 mM, 50.19% activity remaining); 2-(2-chlorophenyl)-5-phenyl-1,3,4-oxadiazole (1 mM, 25.12% activity remaining); 2-(2-methoxyphenyl)-5-phenyl-1,3,4-oxadiazole (1 mM, 45.35% activity remaining); 2-(2-nitrophenyl)-5-phenyl-1,3,4-oxadiazole (1 mM, 92.07% activity remaining); 2-(3-chlorophenyl)-5-phenyl-1,3,4-oxadiazole (1 mM, 36.19% activity remaining); 2-(3-methoxyphenyl)-5-phenyl-1,3,4-oxadiazole (1 mM, 48.08% activity remaining); 2-(3-nitrophenyl)-5-phenyl-1,3,4-oxadiazole (1 mM, 59.47% activity remaining); 2-(4-chlorophenyl)-5-phenyl-1,3,4-oxadiazole (1 mM, 30.98% activity remaining); 2-(4-methoxyphenyl)-5-phenyl-1,3,4-oxadiazole (1 mM, 43.49% activity remaining); 2-(4-methylphenyl)-5-phenyl-1,3,4-oxadiazole (1 mM, 49.89% activity remaining); 2-(4-nitrophenyl)-5-phenyl-1,3,4-oxadiazole (1 mM, 69.33% activity remaining); 2-benzyl-N'-methyl-N'-(pyridin-3-yl)but-3-ynehydrazide; 2-[[(2E)-2-(1,3-benzodioxol-5-ylmethylidene)hydrazinyl]carbonyl]-3-phenyl-1H-indole-5-sulfonamide; 4-bromo-N-[(2-methylimidazo[1,2-a]pyridin-3-yl)carbonyl]benzenecarbohydrazonoyl chloride; Leu-CH2Cl; 2,5-diaryloxadiazoles and their precursors as inhibitors of cathepsins B, H and L, synthesis and inhibitory potencies, pharmacological evaluation, molecular docking, overview. Structure-activity relationship studies show that 2,5-diaryloxadiazoles are less inhibitory than their precursors, N-subsituted benzylidenebenzohydrazides. Cathepsin H activity is maximally inhibited by (2E)-3-(3-methoxyphenyl)-1-phenylprop-2-en-1-one and (2Z)-2-[(2E)-3-(4-chlorophenyl)-1-phenylprop-2-en-1-ylidene]hydrazinecarboxamide, assay with liver hommogenate. All compounds exhibited a competitive type of inhibition; N'-(4-[(E)-[2-(2-formylphenyl)hydrazinylidene]methyl]phenyl)-N-phenylimidoformamide; N-(3-methoxypyrazin-2-yl)-2-[4-(1,3,4-oxadiazol-2-yl)phenyl]pyridine-3-sulfonamide; N-benzyl-5-hydroxy-1-methyl-2-[2-[(1,3,4-oxadiazol-2-ylcarbonyl)amino]propan-2-yl]-6-oxo-1,6-dihydropyrimidine-4-carboxamide; N-[(1E,2S)-1-(2-benzoylhydrazinylidene)-4-phenylbutan-2-yl]-N2-(piperidin-1-ylcarbonyl)-L-leucinamide; N-[(5S,8S,11S,13Z,19S)-8-(4-fluorobenzyl)-5-formyl-2,7,10-trioxo-18-oxa-1,6,9-triazabicyclo[17.2.1]docos-13-en-11-yl]-5-methyl-1,2-oxazole-3-carboxamide; N-[(E)-(phenylimino)methyl]benzamide (1 mM, 69.90% activity remaining); N-[(E)-[(2-chlorophenyl)imino]methyl]benzamide (1 mM, 25.66% activity remaining); N-[(E)-[(2-methoxyphenyl)imino]methyl]benzamide (1 mM, 41.11% activity remaining); N-[(E)-[(2-nitrophenyl)imino]methyl]benzamide (1 mM, 90.07% activity remaining); N-[(E)-[(3-chlorophenyl)imino]methyl]benzamide (1 mM, 39.45% activity remaining); N-[(E)-[(3-methoxyphenyl)imino]methyl]benzamide (1 mM, 49.59% activity remaining); N-[(E)-[(3-nitrophenyl)imino]methyl]benzamide (1 mM, 73.01% activity remaining); N-[(E)-[(4-chlorophenyl)imino]methyl]benzamide (1 mM, 24.75% activity remaining); N-[(E)-[(4-methoxyphenyl)imino]methyl]benzamide (1 mM, 40.2% activity remaining); N-[(E)-[(4-methylphenyl)imino]methyl]benzamide (1 mM, 39.93% activity remaining); N-[(E)-[(4-nitrophenyl)imino]methyl]benzamide (1 mM, 75.07% activity remaining); N-[2-(4-methoxyphenyl)ethyl]-2-(2-phenoxyphenyl)acetamide
Ki: 0.00044 mM for N-[(E)-[(4-chlorophenyl)imino]methyl]benzamide (pH 5.0, 37°C); 0.00056 mM for 2-(2-chlorophenyl)-5-phenyl-1,3,4-oxadiazole (pH 5.0, 37°C); 0.00068 mM for N-[(E)-[(2-chlorophenyl)imino]methyl]benzamide (pH 5.0, 37°C); 0.001 mM for 2-(4-chlorophenyl)-5-phenyl-1,3,4-oxadiazole (pH 5.0, 37°C); 0.00113 mM for 2-(3-chlorophenyl)-5-phenyl-1,3,4-oxadiazole (pH 5.0, 37°C); 0.00113 mM for N-[(E)-[(3-chlorophenyl)imino]methyl]benzamide (pH 5.0, 37°C); 0.00126 mM for N-[(E)-[(4-methylphenyl)imino]methyl]benzamide (pH 5.0, 37°C); 0.00133 mM for 2-(4-methoxyphenyl)-5-phenyl-1,3,4-oxadiazole (pH 5.0, 37°C); 0.00133 mM for N-[(E)-[(4-methoxyphenyl)imino]methyl]benzamide (pH 5.0, 37°C); 0.0014 mM for N-[(E)-[(2-methoxyphenyl)imino]methyl]benzamide (pH 5.0, 37°C); 0.00147 mM for 2-(2-methoxyphenyl)-5-phenyl-1,3,4-oxadiazole (pH 5.0, 37°C); 0.00161 mM for 2-(3-methoxyphenyl)-5-phenyl-1,3,4-oxadiazole (pH 5.0, 37°C); 0.00168 mM for N-[(E)-[(3-methoxyphenyl)imino]methyl]benzamide (pH 5.0, 37°C); 0.00214 mM for N-[(E)-(phenylimino)methyl]benzamide (pH 5.0, 37°C); 0.00255 mM for 2-(4-methylphenyl)-5-phenyl-1,3,4-oxadiazole (pH 5.0, 37°C); 0.00272 mM for 2,5-diphenyl-1,3,4-oxadiazole (pH 5.0, 37°C); 0.00364 mM for N-[(E)-[(3-nitrophenyl)imino]methyl]benzamide (pH 5.0, 37°C); 0.00385 mM for 2-(3-nitrophenyl)-5-phenyl-1,3,4-oxadiazole (pH 5.0, 37°C); 0.00416 mM for N-[(E)-[(4-nitrophenyl)imino]methyl]benzamide (pH 5.0, 37°C); 0.00484 mM for N-[(E)-[(2-nitrophenyl)imino]methyl]benzamide (pH 5.0, 37°C); 0.00496 mM for 2-(4-nitrophenyl)-5-phenyl-1,3,4-oxadiazole (pH 5.0, 37°C); 0.00669 mM for 2-(2-nitrophenyl)-5-phenyl-1,3,4-oxadiazole (pH 5.0, 37°C)
Localisation: lysosome
Source tissue: liver
pH optimum: 5 (assay at)
Temperature optimum: 37 °C (assay at)
Names used: CTSH

Raghav, N.; Kaur, R. Chalcones, semicarbazones and pyrazolines as inhibitors of cathepsins B, H and L (2015), Int. J. Biol. Macromol., 80, 710-724 .
Organisms: Capra hircus
Protein: A0A060INS8
Substrates and products: Leu-2-naphthylamide + H2O -> leucine + 2-naphthylamine
Inhibitors (-): (2E)-1,3-diphenylprop-2-en-1-one; (2E)-2-(1,3-diphenylpropylidene)hydrazinecarboxamide; (2E)-2-[3-(2-chlorophenyl)-1-phenylpropylidene]hydrazinecarboxamide; (2E)-2-[3-(2-methoxyphenyl)-1-phenylpropylidene]hydrazinecarboxamide; (2E)-2-[3-(3-chlorophenyl)-1-phenylpropylidene]hydrazinecarboxamide; (2E)-2-[3-(3-methoxyphenyl)-1-phenylpropylidene]hydrazinecarboxamide; (2E)-2-[3-(3-nitrophenyl)-1-phenylpropylidene]hydrazinecarboxamide; (2E)-2-[3-(4-chlorophenyl)-1-phenylpropylidene]hydrazinecarboxamide; (2E)-2-[3-(4-methylphenyl)-1-phenylpropylidene]hydrazinecarboxamide; (2E)-2-[3-(4-nitrophenyl)-1-phenylpropylidene]hydrazinecarboxamide; (2E)-3-(2-chlorophenyl)-1-phenylprop-2-en-1-one; (2E)-3-(2-methoxyphenyl)-1-phenylprop-2-en-1-one; (2E)-3-(3-chlorophenyl)-1-phenylprop-2-en-1-one; (2E)-3-(3-methoxyphenyl)-1-phenylprop-2-en-1-one; (2E)-3-(3-nitrophenyl)-1-phenylprop-2-en-1-one; (2E)-3-(4-chlorophenyl)-1-phenylprop-2-en-1-one; (2E)-3-(4-methoxyphenyl)-1-phenylprop-2-en-1-one; (2E)-3-(4-methylphenyl)-1-phenylprop-2-en-1-one; (2E)-3-(4-nitrophenyl)-1-phenylprop-2-en-1-one; (2Z)-2-[(2E)-1,3-diphenylprop-2-en-1-ylidene]hydrazinecarboxamide; (2Z)-2-[(2E)-3-(2-chlorophenyl)-1-phenylprop-2-en-1-ylidene]hydrazinecarboxamide; (2Z)-2-[(2E)-3-(2-methoxyphenyl)-1-phenylprop-2-en-1-ylidene]hydrazinecarboxamide; (2Z)-2-[(2E)-3-(3-chlorophenyl)-1-phenylprop-2-en-1-ylidene]hydrazinecarboxamide; (2Z)-2-[(2E)-3-(3-methoxyphenyl)-1-phenylprop-2-en-1-ylidene]hydrazinecarboxamide; (2Z)-2-[(2E)-3-(3-nitrophenyl)-1-phenylprop-2-en-1-ylidene]hydrazinecarboxamide; (2Z)-2-[(2E)-3-(4-chlorophenyl)-1-phenylprop-2-en-1-ylidene]hydrazinecarboxamide; (2Z)-2-[(2E)-3-(4-methoxyphenyl)-1-phenylprop-2-en-1-ylidene]hydrazinecarboxamide; (2Z)-2-[(2E)-3-(4-methylphenyl)-1-phenylprop-2-en-1-ylidene]hydrazinecarboxamide; 3,5-diphenyl-4,5-dihydro-1H-pyrazole-1-carboxamide; 5-(2-chlorophenyl)-3-phenyl-4,5-dihydro-1H-pyrazole-1-carboxamide; 5-(2-methoxyphenyl)-3-phenyl-4,5-dihydro-1H-pyrazole-1-carboxamide; 5-(3-chlorophenyl)-3-phenyl-4,5-dihydro-1H-pyrazole-1-carboxamide; 5-(3-methoxyphenyl)-3-phenyl-4,5-dihydro-1H-pyrazole-1-carboxamide; 5-(3-nitrophenyl)-3-phenyl-4,5-dihydro-1H-pyrazole-1-carboxamide; 5-(4-chlorophenyl)-3-phenyl-4,5-dihydro-1H-pyrazole-1-carboxamide; 5-(4-methoxyphenyl)-3-phenyl-4,5-dihydro-1H-pyrazole-1-carboxamide; 5-(4-methylphenyl)-3-phenyl-4,5-dihydro-1H-pyrazole-1-carboxamide; 5-(4-nitrophenyl)-3-phenyl-4,5-dihydro-1H-pyrazole-1-carboxamide; chalcones, semicarbazones and pyrazolines as inhibitors of cathepsins H, synthesis and inhibitory potencies, pharmacological evaluation, molecular docking, overview. Structure-activity relationship analysis
Ki: 0.021 mM for (2E)-2-[3-(4-chlorophenyl)-1-phenylpropylidene]hydrazinecarboxamide (pH 6.0, 37°C); 0.023 mM for (2Z)-2-[(2E)-3-(3-nitrophenyl)-1-phenylprop-2-en-1-ylidene]hydrazinecarboxamide (pH 6.0, 37°C); 0.025 mM for 5-(3-chlorophenyl)-3-phenyl-4,5-dihydro-1H-pyrazole-1-carboxamide (pH 6.0, 37°C); 0.029 mM for (2Z)-2-[(2E)-3-(4-chlorophenyl)-1-phenylprop-2-en-1-ylidene]hydrazinecarboxamide (pH 6.0, 37°C); 0.032 mM for (2E)-2-[3-(4-nitrophenyl)-1-phenylpropylidene]hydrazinecarboxamide (pH 6.0, 37°C); 0.033 mM for (2E)-2-[3-(2-chlorophenyl)-1-phenylpropylidene]hydrazinecarboxamide (pH 6.0, 37°C); 0.033 mM for (2E)-2-[3-(3-nitrophenyl)-1-phenylpropylidene]hydrazinecarboxamide (pH 6.0, 37°C); 0.038 mM for 5-(3-nitrophenyl)-3-phenyl-4,5-dihydro-1H-pyrazole-1-carboxamide (pH 6.0, 37°C); 0.04 mM for (2E)-2-[3-(4-methylphenyl)-1-phenylpropylidene]hydrazinecarboxamide (pH 6.0, 37°C); 0.04 mM for 5-(2-methoxyphenyl)-3-phenyl-4,5-dihydro-1H-pyrazole-1-carboxamide (pH 6.0, 37°C); 0.043 mM for (2Z)-2-[(2E)-3-(2-chlorophenyl)-1-phenylprop-2-en-1-ylidene]hydrazinecarboxamide (pH 6.0, 37°C); 0.043 mM for 5-(3-methoxyphenyl)-3-phenyl-4,5-dihydro-1H-pyrazole-1-carboxamide (pH 6.0, 37°C); 0.045 mM for (2Z)-2-[(2E)-3-(4-methylphenyl)-1-phenylprop-2-en-1-ylidene]hydrazinecarboxamide (pH 6.0, 37°C); 0.048 mM for 5-(4-methoxyphenyl)-3-phenyl-4,5-dihydro-1H-pyrazole-1-carboxamide (pH 6.0, 37°C); 0.048 mM for 5-(4-methylphenyl)-3-phenyl-4,5-dihydro-1H-pyrazole-1-carboxamide (pH 6.0, 37°C); 0.054 mM for (2E)-2-[3-(2-methoxyphenyl)-1-phenylpropylidene]hydrazinecarboxamide (pH 6.0, 37°C); 0.054 mM for (2Z)-2-[(2E)-3-(4-methoxyphenyl)-1-phenylprop-2-en-1-ylidene]hydrazinecarboxamide (pH 6.0, 37°C); 0.06 mM for (2E)-2-[3-(3-chlorophenyl)-1-phenylpropylidene]hydrazinecarboxamide (pH 6.0, 37°C); 0.06 mM for (2E)-3-(3-nitrophenyl)-1-phenylprop-2-en-1-one (pH 6.0, 37°C); 0.06 mM for 5-(2-chlorophenyl)-3-phenyl-4,5-dihydro-1H-pyrazole-1-carboxamide (pH 6.0, 37°C); 0.06 mM for 5-(4-nitrophenyl)-3-phenyl-4,5-dihydro-1H-pyrazole-1-carboxamide (pH 6.0, 37°C); 0.066 mM for (2E)-2-(1,3-diphenylpropylidene)hydrazinecarboxamide (pH 6.0, 37°C); 0.066 mM for (2E)-2-[3-(3-methoxyphenyl)-1-phenylpropylidene]hydrazinecarboxamide (pH 6.0, 37°C); 0.066 mM for (2Z)-2-[(2E)-3-(2-methoxyphenyl)-1-phenylprop-2-en-1-ylidene]hydrazinecarboxamide (pH 6.0, 37°C); 0.066 mM for 5-(4-chlorophenyl)-3-phenyl-4,5-dihydro-1H-pyrazole-1-carboxamide (pH 6.0, 37°C); 0.074 mM for (2Z)-2-[(2E)-3-(3-methoxyphenyl)-1-phenylprop-2-en-1-ylidene]hydrazinecarboxamide (pH 6.0, 37°C); 0.083 mM for (2E)-3-(4-chlorophenyl)-1-phenylprop-2-en-1-one (pH 6.0, 37°C); 0.096 mM for (2Z)-2-[(2E)-3-(3-chlorophenyl)-1-phenylprop-2-en-1-ylidene]hydrazinecarboxamide (pH 6.0, 37°C); 0.1 mM for (2E)-3-(2-methoxyphenyl)-1-phenylprop-2-en-1-one (pH 6.0, 37°C); 0.1 mM for (2E)-3-(4-nitrophenyl)-1-phenylprop-2-en-1-one (pH 6.0, 37°C); 0.1 mM for (2Z)-2-[(2E)-1,3-diphenylprop-2-en-1-ylidene]hydrazinecarboxamide (pH 6.0, 37°C); 0.11 mM for (2E)-3-(2-chlorophenyl)-1-phenylprop-2-en-1-one (pH 6.0, 37°C); 0.11 mM for (2E)-3-(3-methoxyphenyl)-1-phenylprop-2-en-1-one (pH 6.0, 37°C); 0.138 mM for (2E)-3-(4-methoxyphenyl)-1-phenylprop-2-en-1-one (pH 6.0, 37°C); 0.151 mM for (2E)-3-(4-methylphenyl)-1-phenylprop-2-en-1-one (pH 6.0, 37°C); 0.192 mM for 3,5-diphenyl-4,5-dihydro-1H-pyrazole-1-carboxamide (pH 6.0, 37°C); 0.263 mM for (2E)-1,3-diphenylprop-2-en-1-one (pH 6.0, 37°C); 0.312 mM for (2E)-3-(3-chlorophenyl)-1-phenylprop-2-en-1-one (pH 6.0, 37°C)
Specific activity: 0.024 µmol/min/mg (purified cathepsin H, pH 6.0, 37°C)
Localisation: lysosome
Source tissue: liver
pH optimum: 6 (assay at)
Temperature optimum: 37 °C (assay at)
Purification: native enzyme from liver homogenate by acetone powder preparation, acid autolysis, ammonium sulfate fractionation, gel filtration, and cation exchange and anion exchange chromatography
Names used: CTSH

Naeem, A.S.; Tommasi, C.; Cole, C.; Brown, S.J.; Zhu, Y.; Way, B.; Willis Owen, S.A.; Moffatt, M.; Cookson, W.O.; Harper, J.I.; Di, W.L.; Brown, S.J.; Reinheckel, T.; O'Shaughnessy, R.F. A mechanistic target of rapamycin complex 1/2 (mTORC1)/V-Akt murine thymoma viral oncogene homolog 1 (AKT1)/cathepsin H axis controls filaggrin expression and processing in skin, a novel mechanism for skin barrier disruption in patients with atopic dermatitis (2017), J. Allergy Clin. Immunol., 139, 1228-1241 .
Organisms: Homo sapiens, Mus musculus, Mus musculus C57BL/6J, Rattus norvegicus
Protein: CTSH (P09668) [Homo sapiens]; Ctsh (P49935) [Mus musculus, Mus musculus C57BL/6J]; Ctsh (P00786) [Rattus norvegicus]
Function: malfunction (loss of CTSH inhibits filaggrin processing, but not expression, and impairs epidermal barrier function, evidence for compensation in CTSH knockout) [Homo sapiens, Rattus norvegicus]; malfunction (reduced filaggrin processing and impaired epidermal barrier in CTSH-deficient mouse skin, histology of Ctsh-/-, Ctsh+/-, and wild-type mouse neonatal skin, overview. Loss of CTSH increases skin macrophage counts, mast cell degranulation, and proinflammatory molecule expression. Loss of CTSH inhibits filaggrin processing, but not expression, and impairs epidermal barrier function, evidence for compensation in CTSH knockout) [Mus musculus]; metabolism (phosphoinositide 3-kinase signaling through AKT1 is required for the proteolytic processing of filaggrin during late epidermal terminal differentiation) [Homo sapiens, Mus musculus, Rattus norvegicus]; physiological function (profilaggrin to filaggrin processing is complex, requiring dephosphorylation and numerous proteolytic events, several proteases have been identified that cleave profilaggrin at specific sites, releasing the filaggrin monomers and both the N- and C-termini, including cathepsin H. CTSH is a differentiation-dependent protease coexpressed with filaggrin) [Homo sapiens, Mus musculus, Rattus norvegicus]
Localisation: lysosome [Homo sapiens, Mus musculus, Rattus norvegicus]
Source tissue: keratinocyte [Homo sapiens, Mus musculus]; keratinocyte (epidermal) [Rattus norvegicus]; immunofluorescent and immunohistochemic analysis [Homo sapiens, Mus musculus, Rattus norvegicus]; skin [Homo sapiens, Mus musculus, Rattus norvegicus]
Variants: generation of short hairpin RNA Ctsh knockout and heterozygote mice into C57BL/6J background [Mus musculus]; lentiviral shRNA knockdown in human keratinocytes [Homo sapiens]
Cloning: gene CTSH, real-time PCR enzyme expression analysis in skin and keratinocyte culture [Homo sapiens, Mus musculus, Rattus norvegicus]
Names used: CTSH [Homo sapiens, Mus musculus, Rattus norvegicus]

Raghav, N.; Kaur, R. A comparative account of sar studies of semicarbazones and thiosemicarbazones on cathepsins H and L (2017), Med. Chem. Res., 26, 1723-1734 .
Organisms: Capra hircus
Protein: A0A060INS8
Substrates and products: Leu-2-naphthylamide + H2O -> leucine + 2-naphthylamine
Inhibitors (-): (2E)-1,3-diphenylprop-2-en-1-one (pH 6.0, 37°C, 1 mM, 93.50% activity remaining); (2E)-3-(2-chlorophenyl)-1-phenylprop-2-en-1-one (pH 6.0, 37°C, 1 mM, 42.00% activity remaining); (2E)-3-(2-methoxyphenyl)-1-phenylprop-2-en-1-one (pH 6.0, 37°C, 1 mM, 66.00% activity remaining); (2E)-3-(3-chlorophenyl)-1-phenylprop-2-en-1-one (pH 6.0, 37°C, 1 mM, 0.30% activity remaining); (2E)-3-(3-methoxyphenyl)-1-phenylprop-2-en-1-one (pH 6.0, 37°C, 1 mM, 51.40% activity remaining); (2E)-3-(3-nitrophenyl)-1-phenylprop-2-en-1-one (pH 6.0, 37°C, 1 mM, 55.20% activity remaining); (2E)-3-(4-chlorophenyl)-1-phenylprop-2-en-1-one (pH 6.0, 37°C, 1 mM, 73.30% activity remaining); (2E)-3-(4-methoxyphenyl)-1-phenylprop-2-en-1-one (pH 6.0, 37°C, 1 mM, 55.60% activity remaining); (2E)-3-(4-methylphenyl)-1-phenylprop-2-en-1-one (pH 6.0, 37°C, 1 mM, 92.50% activity remaining); (2E)-3-(4-nitrophenyl)-1-phenylprop-2-en-1-one (pH 6.0, 37°C, 1 mM, 61.80% activity remaining); (2Z)-2-(2-chlorobenzylidene)hydrazinecarbothioamide (pH 6.0, 37°C, 1 mM, no activity remaining); (2Z)-2-(2-methoxybenzylidene)hydrazinecarbothioamide (pH 6.0, 37°C, 1 mM, no activity remaining); (2Z)-2-(2-nitrobenzylidene)hydrazinecarbothioamide (pH 6.0, 37°C, 1 mM, 6.10% activity remaining); (2Z)-2-(3-chlorobenzylidene)hydrazinecarbothioamide (pH 6.0, 37°C, 1 mM, no activity remaining); (2Z)-2-(3-methoxybenzylidene)hydrazinecarbothioamide (pH 6.0, 37°C, 1 mM, no activity remaining); (2Z)-2-(4-chlorobenzylidene)hydrazinecarbothioamide (pH 6.0, 37°C, 1 mM, 20.80% activity remaining); (2Z)-2-(4-methoxybenzylidene)hydrazinecarbothioamide (pH 6.0, 37°C, 1 mM, 37.00% activity remaining); (2Z)-2-(4-nitrobenzylidene)hydrazinecarbothioamide (pH 6.0, 37°C, 1 mM, 25.40% activity remaining); (2Z)-2-benzylidenehydrazinecarbothioamide (pH 6.0, 37°C, 1 mM, 14.60% activity remaining); (2Z)-2-[(2E)-3-(4-nitrophenyl)-1-phenylprop-2-en-1-ylidene]hydrazinecarboxamide (pH 6.0, 37°C, 1 mM, 13.5% activity remaining); Leu-CH2Cl; semicarbazones and thiosemicarbazones as inhibitors of cathepsins H, active site docking study and structure-activity relationship analysis, comparison to cathepsin L, overview
Ki: 0.009 mM for (2Z)-2-(2-nitrobenzylidene)hydrazinecarbothioamide (pH 6.0, 37°C, 1 mM, 6.10% activity remaining); 0.016 mM for (2Z)-2-(3-methoxybenzylidene)hydrazinecarbothioamide (pH 6.0, 37°C, 1 mM, no activity remaining); 0.025 mM for (2Z)-2-[(2E)-3-(4-nitrophenyl)-1-phenylprop-2-en-1-ylidene]hydrazinecarboxamide (pH 6.0, 37°C, 1 mM, 13.50% activity remaining); 0.027 mM for (2E)-3-(3-chlorophenyl)-1-phenylprop-2-en-1-one (pH 6.0, 37°C, 1 mM, 0.30% activity remaining); 0.06 mM for (2Z)-2-benzylidenehydrazinecarbothioamide (pH 6.0, 37°C, 1 mM, 14.60% activity remaining); 0.17 mM for (2Z)-2-(4-chlorobenzylidene)hydrazinecarbothioamide (pH 6.0, 37°C, 1 mM, 20.80% activity remaining); 0.2 mM for (2Z)-2-(4-nitrobenzylidene)hydrazinecarbothioamide (pH 6.0, 37°C, 1 mM, 25.40% activity remaining); 0.208 mM for (2Z)-2-(2-chlorobenzylidene)hydrazinecarbothioamide (pH 6.0, 37°C, 1 mM, no activity remaining); 0.28 mM for (2Z)-2-(2-methoxybenzylidene)hydrazinecarbothioamide (pH 6.0, 37°C, 1 mM, no activity remaining); 0.35 mM for (2Z)-2-(4-methoxybenzylidene)hydrazinecarbothioamide (pH 6.0, 37°C, 1 mM, 37.00% activity remaining); 0.43 mM for (2E)-3-(2-chlorophenyl)-1-phenylprop-2-en-1-one (pH 6.0, 37°C, 1 mM, 42.00% activity remaining); 0.63 mM for (2E)-3-(3-methoxyphenyl)-1-phenylprop-2-en-1-one (pH 6.0, 37°C, 1 mM, 51.40% activity remaining); 0.7 mM for (2E)-3-(3-nitrophenyl)-1-phenylprop-2-en-1-one (pH 6.0, 37°C, 1 mM, 55.20% activity remaining); 0.704 mM for (2Z)-2-(3-chlorobenzylidene)hydrazinecarbothioamide (pH 6.0, 37°C, 1 mM, no activity remaining); 0.71 mM for (2E)-3-(4-methoxyphenyl)-1-phenylprop-2-en-1-one (pH 6.0, 37°C, 1 mM, 55.60% activity remaining); 1 mM for (2E)-3-(4-nitrophenyl)-1-phenylprop-2-en-1-one (pH 6.0, 37°C, 1 mM, 61.80% activity remaining); 1.08 mM for (2E)-3-(2-methoxyphenyl)-1-phenylprop-2-en-1-one (pH 6.0, 37°C, 1 mM, 66.00% activity remaining); 1.66 mM for (2E)-3-(4-chlorophenyl)-1-phenylprop-2-en-1-one (pH 6.0, 37°C, 1 mM, 73.30% activity remaining); 7.04 mM for (2E)-3-(4-methylphenyl)-1-phenylprop-2-en-1-one (pH 6.0, 37°C, 1 mM, 92.50% activity remaining); 8.19 mM for (2E)-1,3-diphenylprop-2-en-1-one (pH 6.0, 37°C, 1 mM, 93.50% activity remaining)
Localisation: lysosome
Source tissue: liver
pH optimum: 6 (assay at)
Temperature optimum: 37 °C (assay at)
Names used: CTSH

Hao, Y.; Purtha, W.; Cortesio, C.; Rui, H.; Gu, Y.; Chen, H.; Sickmier, E.A.; Manzanillo, P.; Huang, X. Crystal structures of human procathepsin H (2018), PLoS ONE, 13, e0200374 .
Organisms: Homo sapiens
Protein: CTSH (P09668)
Substrates and products: Arg-7-amido-4-trifluoromethylcoumarin + H2O -> Arg + 7-amino-4-trifluoromethylcoumarin (fluorogenic cathepsin H substrate); procathepsin H is not capable of autocleavage at pH 4.5-6.5
Activators (+): procathepsin H is not capable of autoactivation and requires other proteases such as cathepsin L for its activation
Inhibitors (-): E64d; molecular basis for the inhibition of the mature enzyme by the prodomain. The prodomain of procathepsin H has an N-terminal helical subdomain (Ala1P-Ser75P) and an extended portion (Glu76P-Pro93P) that links the helical subdomain to Tyr1 of the mature domain
Function: evolution (cathepsin H is a member of the papain superfamily of lysosomal cysteine proteases); the catalytic triad residues Cys26, His166 and Asn186 of procathepsin H reside in the active site cleft; physiological function (the mature enzyme is inhibited by its own prodomain after maturation cleavage. Upon activation, cathepsin H displays a distinct proteolytic activity among the papain superfamily, functioning predominantly as an aminopeptidase that cleaves a single N-terminal residue from a polypeptide chain. Cathepsin H has also been shown to act as an endopeptidase, although with much lower efficiency)
Localisation: lysosome
Post-translational modification: glycoprotein (the enzyme harbors two glycosylation sites, Asn79P on the mini-chain of the prodomain and Asn115 on the mature domain. No glycan is built for Asn79P in cathepsin H due to poor electron density, although it is glycosylated); proteolytic modification (the enzyme is synthesized as an inactive proenzyme, the N-terminal prodomain (Ala1P-Pro93P) is cleaved off for maturation, a C-terminal mature domain (Tyr1-Val220) with a disulfide bridge between Cys212 and the mini-chain Cys80P remains. Procathepsin H is not autoactivated but can be transactivated by cathepsin L. The prodomain of procathepsin H has an N-terminal helical subdomain (Ala1P-Ser75P) and an extended portion (Glu76P-Pro93P) that links the helical subdomain to Tyr1 of the mature domain)
Variants: C26S (site-directed mutagenesis, catalytically inactive active site mutant); C80S (site-directed mutagenesis, the mutation removes the disulfide between the mini-chain and the mature domain and completely abolishes the protease activity); H166A (site-directed mutagenesis, catalytically inactive active site mutant); N186A (site-directed mutagenesis, catalytically inactive active site mutant); T83A (site-directed mutagenesis, mutation of the Thr83 of the mini-chain has only mild effects on the enzyme activity)
Stability: analysis of stability of the mini-chain in cathepsin H and procathepsin H, overview
Crystal structure: purified wild-type and C26S mutant procathepsin H, sitting drop vapor diffusion method, 5.7 mg/ml protein, crystal growth from 0.1 M Na2HPO4/citric acid, pH 4.2, and 2.0 M (NH4)2SO4, 1 week, 20°C, method optimization, X-ray diffraction structure determination and analysis at 2.0 A and 1.66 A resolution, respectively, molecular replacement and modeling
Cloning: procathepsin H (Ala1P-Val220) construct is cloned with an N-terminal gp64 secretion signal peptide and an uncleavable C-terminal His6-tag, recombinant expression of wild-type enzyme in Spodoptera frugiperda Sf9 cells using the baculovirus transfection system, recombinant expression of His-tagged mutant enzymes in HEK-293T cells using the lentiviral viral vector CD731B
Purification: recombinant His-tagged wild-type and mutant enzymes from Spodoptera frugiperda Sf9 cells or HEK-23T cells, respectively, by nickel affinity chromatography and gel filtration
Names used: procathepsin H

Garg, S.; Raghav, N. Inhibitory potential of some chalcones on cathepsins B, H and L (2015), RSC Adv., 5, 72937-72949 .
Organisms: Capra hircus
Protein: A0A060INS8
Substrates and products: Leu-2-naphthylamide + H2O -> leucine + 2-naphthylamine
Inhibitors (-): 3-(2-chlorophenyl)-1-(4-bromophenyl)prop-2-en-1-one; 3-(2-chlorophenyl)-1-(naphthalen-3-yl)prop-2-en-1-one; 3-(2-chlorophenyl)-1-(pyridin-2-yl)prop-2-en-1-one; 3-(2-chlorophenyl)-1-(thien-2-yl)prop-2-en-1-one; 3-(3-chlorophenyl)-1-(4-aminophenyl)prop-2-en-1-one; 3-(3-chlorophenyl)-1-(4-fluorophenyl)prop-2-en-1-one; 3-(3-chlorophenyl)-1-(4-hydroxyphenyl)-prop-2-en-1-one; 3-(3-chlorophenyl)-1-(furan-2-yl)prop-2-en-1-one; 3-(4-chlorophenyl)-1-(4-(N'-4-nitrophenyl)methylene)aminophenyl)prop-2-en-1-one; 3-(4-chlorophenyl)-1-(4-methylphenyl)prop-2-en-1-one; 3-(4-chlorophenyl)-1-(4-nitrophenyl)prop-2-en-1-one; synthesis of a small library of chalcones and study of their role as inhibitors of cathepsins, overview. The most potent inhibitors among all compounds are chloro-substituted compounds for cathepsin H. Docking analysis and modeling, overview
Ki: 0.0133 mM for 3-(4-chlorophenyl)-1-(4-(N'-4-nitrophenyl)methylene)aminophenyl)prop-2-en-1-one (pH 5.0, 37°C); 0.0214 mM for 3-(2-chlorophenyl)-1-(4-bromophenyl)prop-2-en-1-one (pH 5.0, 37°C); 0.0317 mM for 3-(3-chlorophenyl)-1-(4-fluorophenyl)prop-2-en-1-one (pH 5.0, 37°C); 0.0416 mM for 3-(4-chlorophenyl)-1-(4-methylphenyl)prop-2-en-1-one (pH 5.0, 37°C); 0.0472 mM for 3-(2-chlorophenyl)-1-(pyridin-2-yl)prop-2-en-1-one (pH 5.0, 37°C); 0.0989 mM for 3-(2-chlorophenyl)-1-(naphthalen-3-yl)prop-2-en-1-one (pH 5.0, 37°C); 0.128 mM for 3-(3-chlorophenyl)-1-(4-aminophenyl)prop-2-en-1-one (pH 5.0, 37°C); 0.163 mM for 3-(3-chlorophenyl)-1-(4-hydroxyphenyl)-prop-2-en-1-one (pH 5.0, 37°C); 0.217 mM for 3-(2-chlorophenyl)-1-(thien-2-yl)prop-2-en-1-one (pH 5.0, 37°C); 0.298 mM for 3-(3-chlorophenyl)-1-(furan-2-yl)prop-2-en-1-one (pH 5.0, 37°C); 0.405 mM for 3-(4-chlorophenyl)-1-(4-nitrophenyl)prop-2-en-1-one (pH 5.0, 37°C)
Specific activity: 0.02291 µmol/min/mg (purified native enzyme, pH 5.0, 37°C)
Localisation: lysosome
Source tissue: liver
pH optimum: 5 (assay at)
Temperature optimum: 37 °C (assay at)
Purification: native enzyme from liver homogenate by acetone powder preparation, acid autolysis, ammonium sulfate fractionation, gel filtration, cation exchange and anion exchange chromatography, and again gel filtration
Names used: CTSH